Pathway figure: Schematic diagram depicting the MAPK/ELK1 signaling pathway linking Ang II-RBM20-titin splicing
Paper: Angiotensin II Influences Pre-mRNA Splicing Regulation by Enhancing RBM20 Transcription Through Activation of the MAPK/ELK1 Signaling Pathway. Hanfang Cai, et al. Int J Mol Sci. 2019 Oct;20(20):5059. PMC6829565, Figure 6
Possible Homo sapiens genes, matched automatically to the figure's text: AR, ELK1, RBM20, TTN

Caption: Schematic diagram depicting the MAPK/ELK1 signaling pathway linking Ang II-RBM20-titin splicing. Ang II activates and phosphorylates three signal molecules, JNK, ERK1/2, and p38 in the MAPK signaling pathway, and then activates the expression of ELK1. ELK1 regulates the transcriptional and mRNA expression of RBM20, which regulates pre-mRNA splicing of titin. AR, Angiotensin II receptor.
